MNXR194213: N-acetylglucosaminide alpha-(2,6)-sialyltransferase

Reaction: CMP (MNXM1103302) + H(+) (MNXM1) + alpha-Neu5Ac-(2->3)-beta-D-Gal-(1->3)-[alpha-Neu5Ac-(2->6)]-beta-D-GlcNAc-(1->3)-beta-D-Gal-(1->4)-D-Glc (MNXM51250) = CMP-N-acetyl-beta-neuraminate (MNXM1103953) + alpha-Neu5Ac-(2->3)-beta-D-Gal-(1->3)-beta-D-GlcNAc-(1->3)-beta-D-Gal-(1->4)-D-Glc (MNXM1114852)
Mass and charge balanced.
Compounds:
- CMP (MNXM1103302; chebi:60377), C9H12N3O8P, charge -2, SMILES NC1=NC(=O)N([C@@H]2O[C@H](COP(=O)([O-])[O-])[C@@H](O)[C@H]2O)C=C1
- H(+) (MNXM1; mnx:PROTON), H, charge 1, SMILES [H+]
- alpha-Neu5Ac-(2->3)-beta-D-Gal-(1->3)-[alpha-Neu5Ac-(2->6)]-beta-D-GlcNAc-(1->3)-beta-D-Gal-(1->4)-D-Glc (MNXM51250; chebi:149717), C48H77N3O37, charge -2, SMILES CC(=O)N[C@H]1[C@H](O[C@H]2[C@@H](O)[C@@H](CO)O[C@@H](O[C@H]3[C@H](O)[C@@H](O)C(O)O[C@@H]3CO)[C@@H]2O)O[C@H](CO[C@]2(C(=O)[O-])C[C@H](O)[C@@H](NC(C)=O)[C@H]([C@H](O)[C@H](O)CO)O2)[C@@H](O)[C@@H]1O[C@@H]1O[C@H](CO)[C@H](O)[C@H](O[C@]2(C(=O)[O-])C[C@H](O)[C@@H](NC(C)=O)[C@H]([C@H](O)[C@H](O)CO)O2)[C@H]1O
- CMP-N-acetyl-beta-neuraminate (MNXM1103953; chebi:57812), C20H29N4O16P, charge -2, SMILES CC(=O)N[C@H]1[C@H]([C@H](O)[C@H](O)CO)O[C@](OP(=O)([O-])OC[C@H]2O[C@@H](N3C=CC(N)=NC3=O)[C@H](O)[C@@H]2O)(C(=O)[O-])C[C@@H]1O
- alpha-Neu5Ac-(2->3)-beta-D-Gal-(1->3)-beta-D-GlcNAc-(1->3)-beta-D-Gal-(1->4)-D-Glc (MNXM1114852; chebi:149746), C37H61N2O29, charge -1, SMILES CC(=O)N[C@H]1[C@H](O[C@H]2[C@@H](O)[C@@H](CO)O[C@@H](O[C@H]3[C@H](O)[C@@H](O)C(O)O[C@@H]3CO)[C@@H]2O)O[C@H](CO)[C@@H](O)[C@@H]1O[C@@H]1O[C@H](CO)[C@H](O)[C@H](O[C@]2(C(=O)[O-])C[C@H](O)[C@@H](NC(C)=O)[C@H]([C@H](O)[C@H](O)CO)O2)[C@H]1O
EC numbers: 2.4.3.10 (N-acetylglucosaminide alpha-(2,6)-sialyltransferase)

The same reaction in each source database:
- Rhea 64152: alpha-Neu5Ac-(2->3)-beta-D-Gal-(1->3)-beta-D-GlcNAc-(1->3)-beta-D-Gal-(1->4)-D-Glc + CMP-N-acetyl-beta-neuraminate = alpha-Neu5Ac-(2->3)-beta-D-Gal-(1->3)-[alpha-Neu5Ac-(2->6)]-beta-D-GlcNAc-(1->3)-beta-D-Gal-(1->4)-D-Glc + CMP + H(+)
